Pathway: UDP-N-acetyl-alpha-D-glucosamine biosynthesis
Organism: Stutzerimonas stutzeri (strain A1501) (Pseudomonas stutzeri)

Class: Nucleotide-sugar biosynthesis

Sub-pathway: N-acetyl-alpha-D-glucosamine 1-phosphate from alpha-D-glucosamine 6-phosphate (route II)
Step 2 of 2: Bifunctional protein GlmU, gene glmU (PST_4189), UniProt A4VS60, EC 2.7.7.23, 2.3.1.157
  alpha-D-glucosamine 1-phosphate + acetyl-CoA = N-acetyl-alpha-D-glucosamine 1-phosphate + CoA + H(+) [RHEA:13725]
  N-acetyl-alpha-D-glucosamine 1-phosphate + UTP + H(+) = UDP-N-acetyl-alpha-D-glucosamine + diphosphate [RHEA:13509]
  Cofactors: Mg(2+)
  Location: Cytoplasm
  Evidence for the pathway: by sequence model

Sub-pathway: UDP-N-acetyl-alpha-D-glucosamine from N-acetyl-alpha-D-glucosamine 1-phosphate
Step 1 of 1: Bifunctional protein GlmU, gene glmU (PST_4189), UniProt A4VS60, EC 2.7.7.23, 2.3.1.157
  alpha-D-glucosamine 1-phosphate + acetyl-CoA = N-acetyl-alpha-D-glucosamine 1-phosphate + CoA + H(+) [RHEA:13725]
  N-acetyl-alpha-D-glucosamine 1-phosphate + UTP + H(+) = UDP-N-acetyl-alpha-D-glucosamine + diphosphate [RHEA:13509]
  Cofactors: Mg(2+)
  Location: Cytoplasm
  Function: Catalyzes the last two sequential reactions in the de novo biosynthetic pathway for UDP-N-acetylglucosamine (UDP-GlcNAc). The C-terminal domain catalyzes the transfer of acetyl group from acetyl coenzyme A to glucosamine-1-phosphate (GlcN-1-P) to produce N-acetylglucosamine-1-phosphate (GlcNAc-1-P), which is converted into UDP-GlcNAc by the transfer of uridine 5-monophosphate (from uridine 5-triphosphate), a reaction catalyzed by the N-terminal domain.
  Evidence for the pathway: by sequence model
